Nectin4
Organism: Mus musculus
Protein name: Nectin-4

Ligands in cell-cell communication lists:
Nectin1 (Nectin-1): listed by CellChatDB v2, ConnectomeDB2025, NicheNet v1; NECTIN signalling; cell-cell contact; inferred from the human pair; predicted; PMID 23027581, 11544254, 12011057
Adam17 (Disintegrin and metalloproteinase domain-containing protein 17): listed by CellTalkDB; PMID 28232483
Afdn (Afadin): listed by CellTalkDB; PMID 11544254
B7ZN28: listed by OmniPath ligrecextra
Nectin2 (Nectin-2): listed by NicheNet v1; predicted
Tigit (T-cell immunoreceptor with Ig and ITIM domains): listed by NicheNet v1; predicted